Defective SLC1A1 is implicated in schizophrenia 18 (SCZD18) and dicarboxylic aminoaciduria (DCBXA)

Organism: Homo sapiens
Source: Reactome R-HSA-5619067

Part of: SLC transporter disorders

There are two classes of glutamate transporters; the excitatory amino acid transporters (EAATs) which depend on an electrochemical gradient of Na+ ions and vesicular glutamate transporters (VGLUTs) which are proton-dependent. Together, these transporters uptake and release glutamate to mediate this neurotransmitter's excitatory signal and are part of the glutamate-glutamine cycle.
The SLC1 gene family includes five high-affinity glutamate transporters encoded by SLC1, 2, 3, 6 and 7. These transporters can mediate transport of L-Glutamate (L-Glu), L-Aspartate (L-Asp) and D-Aspartate (D-Asp) with cotransport of 3 Na+ ions and H+ and antiport of a K+ ion. This mechanism allows glutamate into cells against a concentration gradient. This is a crucial factor in the protection of neurons against glutamate excitotoxicity (the excitation of nerve cells to their death) in the CNS (Zhou & Danbolt 2014).
SLC1A1 encodes an excitatory amino-acid carrier 1 (EAAC1, also called EAAT3) and is abundant particularly in brain but also in kidney, liver, muscle, ovary, testis and in retinoblastoma cell lines. In the kidney, SLC1A1 is present at apical membranes of proximal tubes where it serves as a major route of glutamate and aspartate reuptake from urine. Defects in SLC1A1 are the cause of dicarboxylic aminoaciduria (DCBXA; MIM:222730), an autosomal recessive glutamate-aspartate transport defect in the kidney and intestine (Bailey et al. 2011). Mutations that can cause DCBXA are R445W and I395del (Bailey et al. 2011).
A defect in SLC1A1 is also implicated in schizophrenia 18 (SCZD18; MIM:615232). Schizophrenia (SCZD; MIM:181500) is a complex, multifactorial psychotic disorder characterised by disturbances in the form and content of thought, in mood, in sense of self and relationship to the external world and in behaviour. It ranks amongst the world's top 10 causes of long-term disability. At the neuropathological level, SCZD appears to be characterised by synaptic deficits, alterations in glutamate and dopamine neurotransmission and hypofrontality (a state of decreased cerebral blood flow (CBF) in the prefrontal cortex of the brain). Variations in the SLC1A1 gene can confer susceptibility to SCZD18 (Harris et al. 2013). In the remote Pacific island of Palau, the risk of SCZD is 2-3 times the worldwide rate. In a 5-generation Palauan family, an 84kb deletion was carried by psychosis patients and proposed to increase the disease risk more than 18-fold for family members (Myles-Worsley et al. 2013).
References, PMID: 24578174, 23084727, 23341099, 21123949

Steps:

Step 1. SLC1A1 does not cotransport L-Glu,L-Asp,D-Asp,H+,3Na+ from extracellular region to cytosol
There are two classes of glutamate transporters; the excitatory amino acid transporters (EAATs) which depend on an electrochemical gradient of Na+ ions and vesicular glutamate transporters (VGLUTs) which are proton-dependent. Together, these transporters uptake and release glutamate to mediate this neurotransmitter's excitatory signal and are part of the glutamate glutamine cycle.
The SLC1 gene family includes five high affinity glutamate transporters encoded by SLC1, 2, 3, 6 and 7. These transporters can mediate transport of L-Glutamate (L-Glu), L-Aspartate (L-Asp) and D-Aspartate (D-Asp) with cotransport of 3 Na+ ions and H+ and antiport of a K+ ion. This mechanism allows glutamate into cells against a concentration gradient. This is a crucial factor in the protection of neurons against glutamate excitotoxicity (the excitation of nerve cells to their death) in the CNS (Zhou & Danbolt 2014).
SLC1A1 encodes an excitatory amino acid carrier 1 (EAAC1, also called EAAT3) and is abundant particularly in brain but also in kidney, liver, muscle, ovary, testis and in retinoblastoma cell lines. In the kidney, SLC1A1 is present at apical membranes of proximal tubes where it serves as a major route of glutamate and aspartate reuptake from urine. Defects in SLC1A1 are the cause of dicarboxylic aminoaciduria (DCBXA; MIM:222730), an autosomal recessive glutamate-aspartate transport defect in the kidney and intestine (Bailey et al. 2011). Mutations that can cause DCBXA are R445W and I395del (Bailey et al. 2011).
A defect in SLC1A1 is also implicated in schizophrenia 18 (SCZD18; MIM:615232). Schizophrenia (SCZD; MIM:181500) is a complex, multifactorial psychotic disorder characterised by disturbances in the form and content of thought, in mood, in sense of self and relationship to the external world and in behaviour. It ranks amongst the world's top 10 causes of long term disability. At the neuropathological level, SCZD appears to be characterised by synaptic deficits, alterations in glutamate and dopamine neurotransmission and hypofrontality (a state of decreased cerebral blood flow (CBF) in the prefrontal cortex of the brain). Variations in the SLC1A1 gene can confer susceptibility to SCZD18 (Harris et al. 2013). Striking support for this role of SLC1A1 is provided by studies of a 5 generation Palauan family, in which an 84kb deletion of SLC1A1 was carried by psychosis patients and proposed to increase the disease risk more than 18 fold for family members (Myles Worsley et al. 2013). The deletion removes upstream regulatory regions and the first 59 codons of the first exon of the gene. If expressed, the variant allele would encode a protein lacking its first transmembrane Na / dicarboxylate symporter domain.
Failed reaction: it does not take place, and no products form. Normal inputs: L-Glu,L-Asp,D-Asp [extracellular region] + 3 Na+ [extracellular region] + H+ [extracellular region] + K+ [cytosol]
Defective catalyst: SLC1A1 mutants [plasma membrane], lacking its normal high-affinity L-glutamate transmembrane transporter activity
Where:
  L-Glu,L-Asp,D-Asp = any of L-Asp, L-Glu, D-Aspartate(-1)
  L-Asp = L-aspartate(1-)
  L-Glu = L-glutamate(1-)
  D-Aspartate(-1) = D-aspartate(1-)
  SLC1A1 mutants = any of EAAC1 (SLC1A1), SLC1A1 I395del, SLC1A1 R445W
  SLC1A1 I395del: with Deletion of residues 395 to 395
References, PMID: 24578174, 23084727, 23341099, 21123949

Genes (1): SLC1A1